Organism: Homo sapiens

Regulation collected from pathway and interaction resources:
1. MYC (Myc proto-oncogene protein) induces transcription of [this gene product] [ENCODE-distal, HTRI, HTRIdb, DoRothEA confidence D; PMID 12695333]

Intercellular roles and location: extracellular, ligand, secreted

Target: CCL14
Identifier: Q16627
Protein name: C-C motif chemokine 14